Ortholog: protein DEPP1
KEGG ortholog K27679
Symbol: DEPP1

[Pathways]
* FoxO signaling pathway (map04068)

[Genes in model organisms]
* Homo sapiens (human): DEPP1
* Mus musculus (house mouse): Depp1
* Rattus norvegicus (rat): Depp1
* Danio rerio (zebrafish): si:ch73-6k14.2

[References]
* Stepp MW et al. The c10orf10 gene product is a new link between oxidative stress and autophagy. Biochim Biophys Acta 1843:1076-88 (2014) doi:10.1016/j.bbamcr.2014.02.003
* Salcher S et al. C10ORF10/DEPP-mediated ROS accumulation is a critical modulator of FOXO3-induced autophagy. Mol Cancer 16:95 (2017) doi:10.1186/s12943-017-0661-4
